TAG1, diacylglycerol O-acyltransferase 1 (Arabidopsis thaliana)
============================================================

Lipid-related gene in the LIPID MAPS Proteome Database (LMP010135). Gene ID 816464. UniProt Q9SLD2.

Synonyms: ABX45; AS11; ATDGAT; DGAT1; DIACYLGLYCEROL ACYLTRANSFERASE; F27F23.24; RDS1; TAG1; TRIACYLGLYCEROL BIOSYNTHESIS DEFECT 1
EC Number: 2.3.1.20
Summary: Encodes Acyl-CoA:diacylglycerol acyltransferase (DGAT) catalyzes the final step of the triacylglycerol synthesis pathway. An insertion mutation in the TAG1 gene results in altered lipid phenotype. Role in senescence and seed development.
Biophysicochemical Properties: pH dependence: Optimum pH is between 6.75-7.25. {ECO:0000269 PubMed:11171171};
Catalytic Activity: Acyl-CoA + 1,2-diacylglycerol = CoA + triacylglycerol. {ECO:0000269 PubMed:11171171}.
Disruption Phenotype: Decreased oil content and modified size and shape of oil bodies. {ECO:0000269 PubMed:20040537}.
Enzyme Regulation: Partially inhibited by niacin. {ECO:0000269 PubMed:11171171}.
Function: Major enzyme for oil accumulation in seeds. Catalyzes the acylation of the sn-3 hydroxy group of sn-1,2-diacylglycerol using acyl-CoA. Can use palmitoyl-CoA and oleoyl-CoA as substrates. Has complementary functions with PDAT1 that are essential for triacylglycerol synthesis and normal development of both seeds and pollen. {ECO:0000269 PubMed:10580283, ECO:0000269 PubMed:10601854, ECO:0000269 PubMed:12114588, ECO:0000269 PubMed:20040537, ECO:0000269 PubMed:20101470}.
Induction: Up-regulated by glucose. {ECO:0000269 PubMed:12825687}.
Pathway: Glycerolipid metabolism; triacylglycerol biosynthesis.
Similarity: Belongs to the membrane-bound acyltransferase family. Sterol o-acyltransferase subfamily. {ECO:0000305}.
Subcellular Location: Plastid, chloroplast membrane {ECO:0000269 PubMed:12177474}; Multi-pass membrane protein {ECO:0000269 PubMed:12177474}. Endoplasmic reticulum membrane {ECO:0000269 PubMed:12177474}; Multi-pass membrane protein {ECO:0000269 PubMed:12177474}.
Tissue Specificity: Ubiquitous. Highest expression in young developing seeds. {ECO:0000269 PubMed:10571850, ECO:0000269 PubMed:12825687, ECO:0000269 PubMed:20040537, ECO:0000269 PubMed:20101470}.
KEGG pathways: Glycerolipid metabolism; Metabolic pathways
Reactome pathways: Acyl chain remodeling of DAG and TAG
GO function: diacylglycerol O-acyltransferase activity (IDA)
GO process: aging (IEP); carbohydrate metabolic process (IMP); embryo development ending in seed dormancy (TAS); glycerol metabolic process (IEA); positive regulation of seed germination (IMP); regulation of embryonic development (IMP); regulation of seed germination (IMP); response to abscisic acid (IMP); response to cold (IMP); response to glucose (IMP); response to salt stress (IMP); triglyceride biosynthetic process (IDA)
GO component: chloroplast envelope (IDA); endoplasmic reticulum (IEA); integral component of membrane (IEA); membrane (IDA)
Domains: Diacylglycerol O-acyltransferase 1; Membrane bound O-acyl transferase, MBOAT; Sterol O-acyltransferase, ACAT/DAG/ARE types